ZDHHC16 (zinc finger, DHHC-type containing 16)
Signalling relations curated in SPIKE. Organism: Homo sapiens.

Upstream: ABL1 activates (+) ZDHHC16 by phosphorylation [Li 2002, PMID 12021275] [Colicelli 2010, PMID 20841568]
Interacts with: ABL1 [PMID 12021275, 20841568]